Organism: Enterobacter sp. (strain 638)

Sub-pathway: D-ribose 5-phosphate from beta-D-ribopyranose
Step 1 of 2: D-ribose pyranase, gene rbsD (Ent638_4116), UniProt A4WGD9, EC 5.4.99.62
  beta-D-ribopyranose = beta-D-ribofuranose [RHEA:25432]
  Location: Cytoplasm
  Evidence for the pathway: by sequence model

Pathway: D-ribose degradation (carbohydrate metabolism) in Enterobacter sp. (strain 638).
